A drug group

The drug group described above: Lisdexamfetamine
KEGG drug group DG00973

[Members]
D08130  Lisdexamfetamine (INN)
D04747  Lisdexamfetamine dimesylate (USAN); Lisdexamfetamine mesilate (JAN)  <JP/US>

[Comment]
ATC code: N06BA12
